seleno-amino acid detoxification and volatilization III

Organisms with evidence: Brassica oleracea var. italica, Astragalus bisulcatus
Source: MetaCyc

Identifier: PWY-6933
Synonyms: Se volatilization III; Se-amino acid detoxification and volatilization III; selenium volatilization III; seleno-compound volatilization III; dimethyldiselenide biosynthesis; DMeDSe biosynthesis; DMDSe biosynthesis
Pathway class: Seleno-Amino Acid Detoxification
Part of: superpathway of seleno-compound metabolism
Linked pathways: L-selenocysteine -> seleno-amino acid biosynthesis (plants)
Expected taxonomic range: Viridiplantae

Steps:
1. S-adenosyl-L-methionine + L-selenocysteine => Se-methyl-L-selenocysteine + S-adenosyl-L-homocysteine + H+ (EC 2.1.1.280; RXN-11061)
   enzyme: selenocysteine methyltransferase [Brassica oleracea], encoded by SMT (Q4VNK0)
   enzyme: selenocysteine methyltransferase [Astragalus bisulcatus], encoded by SMTA (P56707)
2. Se-methyl-L-selenocysteine + H2O => methaneselenol + pyruvate + ammonium (EC 4.4.1.11; RXN-11063)
   no enzyme is linked to this step in the database
3. 2 methaneselenol + an oxidized unknown electron carrier => dimethyl diselenide + a reduced unknown electron carrier (RXN-11042; spontaneous)

Genes (2): SMT, SMTA
